Pathway figure: Canonical and non-canonical Stat3 signaling pathways
Paper: A New Perspective: Mitochondrial Stat3 as a Regulator for Lymphocyte Function. Mercedes Rincon, et al. Int J Mol Sci. 2018 Jun;19(6):1656. PMC6032237, Figure 1

Caption: Canonical and non-canonical Stat3 signaling pathways. In the canonical pathway, Stat3 is translocated to the nucleus and induce specific gene expression. Non-canonical signaling Stat3 is imported into mitochondria via GRIM-19. mitoStat3 regulates ATP synthesis, decreases ROS release, increases mitochondrial Ca2+ and MPTP opening.
